Golgi phosphoprotein 3
KEGG ortholog K15620
Symbol: GOLPH3, GPP34

## Functional classification
KEGG Orthology (KO) > Brite Hierarchies > Protein families: genetic information processing > Membrane trafficking
Membrane trafficking > SNARE > SNARE associated proteins > Others
Membrane trafficking > Endosome - Lysosome transport > Rab GTPases and associated proteins > Rab associated proteins
Membrane trafficking > Protein recycling > Rab GTPases and associated proteins > Rab11 associated proteins
Membrane trafficking > Endosome - Golgi transport > Rab GTPases and associated proteins > Rab associated proteins
Membrane trafficking > Endoplasmic reticulum (ER) - Golgi transport > Others > Others

## Genes in model organisms
Homo sapiens (human): GOLPH3L, GOLPH3
Mus musculus (house mouse): Golph3l, Golph3
Drosophila melanogaster (fruit fly): sau
Caenorhabditis elegans (nematode): Y47G6A.18
Saccharomyces cerevisiae (budding yeast): VPS74
Rattus norvegicus (rat): Golph3l, Golph3
Danio rerio (zebrafish): golph3a, golph3b, golph3l
Schizosaccharomyces pombe (fission yeast): gpp74

## References
Bell AW et al. Proteomics characterization of abundant Golgi membrane proteins. J Biol Chem 276:5152-65 (2001) doi:10.1074/jbc.M006143200
Nakashima-Kamimura N et al. MIDAS/GPP34, a nuclear gene product, regulates total mitochondrial mass in response to mitochondrial dysfunction. J Cell Sci 118:5357-67 (2005) doi:10.1242/jcs.02645
